Pathway figure: MyD-88 dependent TLR signaling pathway
Paper: Molecular pathogenesis of Waldenström’s macroglobulinemia. Esteban Braggio, et al. Haematologica. 2012 Sep;97(9):1281-1290. PMC3436227, F2
Candidate Homo sapiens genes, from OCR of the figure and alias matching: TLR1, TLR7, TLR9, TLR2, TLR4, TLR6, IRAK4, IRAK1, TRAF6, IRF3, MYD88

Caption: Schematic representation of MyD-88 dependent TLR signaling pathway.
